Insights on life cycle and cell identity regulatory circuits for unlocking genetic improvement in Zygosaccharomyces and Kluyveromyces yeasts
Insights on life cycle and cell identity regulatory circuits for unlocking genetic improvement in Zygosaccharomyces and Kluyveromyces yeasts. Lisa Solieri, et al. FEMS Yeast Res. 2021 Dec;21(8):foab058. PMC8673824, F5

Rewiring signals in the pheromone and starvation response pathways. Both S. cerevisiae and K. lactis respond to pheromone by activating a highly conserved MAPK cascade that culminates in activation of the transcription factor Ste12. Similarly, both species respond to starvation by triggering the Ras-cAMP pathway and inhibiting protein kinase A (PKA) activity. There is a fundamental difference, however, at the Rme1 (syn. Mts1 in Kluyveromyces) node. In S. cerevisiae, Rme1 is a direct target of PKA and the consequence of carbon starvation is a reduction in active Rme1. There is a complex control system but reducing Rme1 activity ultimately leads to transcription of IME1, thereby triggering meiosis. There is no direct connection between pheromone signalling, which is important during haploid growth, and meiosis, which only occurs in diploid cells. In K. lactis, Msn2 (the single orthologue of Msn2 and Msn4) has acquired transcriptional control of RME1. Inhibition of PKA (i.e. starvation) increases activity of Msn2, leads to more transcription of RME1 and more Rme1. Rme1 is a transcriptional activator of the MATα3 and KAT1, two transposon-derived genes encoding endonucleases important for mating-type switching. Rme1 also inhibits meiosis and has taken over the function of a1-α2 in inhibiting hsg (not shown). Rme1 also activates expression of STE12, thereby linking starvation and pheromone responses. Red lines in the figure depict responses at the level of protein activity, whereas black lines indicate transcriptional regulation. For clarity, some components of the signalling pathways are omitted, and further details may be found in the references cited in the main text.

Candidate Homo sapiens genes, from OCR of the figure and alias matching: HAT1
